# interleukin 4 receptor
KEGG ortholog K05071
Symbol: IL4R, CD124

Pathways:
- Cytokine-cytokine receptor interaction (map04060)
- PI3K-Akt signaling pathway (map04151)
- JAK-STAT signaling pathway (map04630)
- Hematopoietic cell lineage (map04640)
- Th1 and Th2 cell differentiation (map04658)
- Th17 cell differentiation (map04659)
- Pathways in cancer (map05200)
- Inflammatory bowel disease (map05321)

Diseases:
- Asthma (H00079)
- HIV infection (H01563)

Functional classification:
- KEGG Orthology (KO) > Brite Hierarchies > Protein families: signaling and cellular processes > Cytokine receptors
- KEGG Orthology (KO) > Brite Hierarchies > Protein families: signaling and cellular processes > CD molecules
- Cytokine receptors > Interleukin receptor families > IL2 receptor family
- CD molecules > Proteins

Genes in model organisms:
- Homo sapiens (human): IL4R
- Mus musculus (house mouse): Il4ra
- Rattus norvegicus (rat): Il4r
- Danio rerio (zebrafish): il4r.1, il4r.2

Cross-references:
- GO: 0004913

References:
- Idzerda RL et al. Human interleukin 4 receptor confers biological responsiveness and defines a novel receptor superfamily. J Exp Med 171:861-73 (1990) PMID:2307934
- Keegan AD et al. An IL-4 receptor region containing an insulin receptor motif is important for IL-4-mediated IRS-1 phosphorylation and cell growth. Cell 76:811-20 (1994) PMID:8124718
